Model cell illustrating the Gq-mER signaling pathway in hypothalamic neurons
Membrane-Initiated Estrogen Signaling via Gq-coupled GPCR in the Central Nervous System. Gwyndolin Vail, et al. Steroids. ;142:77-83. PMC6064680, F1

A model cell illustrating the Gq-mER signaling pathway in hypothalamic neurons. (1) E2 (or STX) activates a membrane-associated ER (mER) that is Gq-coupled. The Gαq protein activates PLC to catalyze the hydrolysis of membrane-bound PIP2 into IP3 and DAG. (2) DAG activates PKCδ to augment adenylyl cyclase (ACVII) activity and generate cAMP, which in turn activates PKA. (3) In POMC neurons, activation of PKA attenuates the GABA-B receptor-mediated activation of GIRK channels, while in NPY neurons, PKA activation potentiates GIRK channel activity. (4) In CRH neurons, PKA phosphorylates KCNQ subunits to inhibit the M-current, which may also be inhibited by the hydrolysis of PIP2 in the membrane into free IP3 and DAG. (5) PKA activation may also lead to the phosphorylation of AMPAR subunits augmenting membrane trafficking and recruitment to rapidly increase the amplitude of AMPAR currents in CRH neurons. (6) STX also increases the expression of Cav3 (T-type Ca2+) channels in GnRH neurons, presumably through the PKA-mediated phosphorylation of pCREB, leading to gene regulation through the cAMP response element (CRE). (7) Activation of the Gq-mER has also been associated with PI3K and ERK signaling pathways in hypothalamic and hippocampal neurons.

Text mining of the figure suggests these Homo sapiens genes: POMC, CAV3, NPY
